Pyridoxine 5'-phosphate biosynthesis in Mesorhizobium japonicum (strain LMG 29417 / CECT 9101 / MAFF 303099) (Mesorhizobium loti (strain MAFF 303099))

Class: Cofactor biosynthesis

Sub-pathway: pyridoxine 5'-phosphate from D-erythrose 4-phosphate
Step 4 of 5: 4-hydroxythreonine-4-phosphate dehydrogenase, gene pdxA (mll7861), UniProt Q984S6, EC 1.1.1.262
  4-(phosphooxy)-L-threonine + NAD(+) = 3-amino-2-oxopropyl phosphate + CO2 + NADH [RHEA:32275]
  Cofactors: Zn(2+), Mg(2+), Co(2+)
  Location: Cytoplasm
  Evidence for the pathway: by sequence model
Step 5 of 5: Pyridoxine 5'-phosphate synthase, gene pdxJ (mll1418), UniProt Q98KL6, EC 2.6.99.2
  3-amino-2-oxopropyl phosphate + 1-deoxy-D-xylulose 5-phosphate = pyridoxine 5'-phosphate + phosphate + 2 H2O + H(+) [RHEA:15265]
  Location: Cytoplasm
  Evidence for the pathway: by sequence model
